One subsystem of iLF82_1304, a genome-scale metabolic model of Escherichia coli LF82: 48 reactions and 89 genes.

1. ATP synthase (four protons for one ATP) (periplasm), EC 3.6.3.14
   ADP [cytosol] + 4 H+ [periplasm] + Phosphate [cytosol] <=> ATP [cytosol] + H2O [cytosol] + 3 H+ [cytosol]
   Genes: ((atpF [LF82_0196] and atpE [LF82_0195] and atpB [LF82_0192]) and (atpC [LF82_0193] and atpD [LF82_0194] and atpG [LF82_0197] and atpA [LF82_0191] and atpH [LF82_0198]) and atpI [LF82_0199]) or ((atpF [LF82_0196] and atpE [LF82_0195] and atpB [LF82_0192]) and (atpC [LF82_0193] and atpD [LF82_0194] and atpG [LF82_0197] and atpA [LF82_0191] and atpH [LF82_0198]))

2. Gamma-butyrobetainyl-CoA: carnitine CoA transferase, EC 2.8.3.21
   Gamma-butyrobetainyl-CoA + L-Carnitine <=> L-Carnitinyl-CoA + Gamma-butyrobetaine  (cytosol)
   Genes: caiB [LF82_0258]

3. Carnitine-CoA racemase, EC 5.1.1
   L-Carnitinyl-CoA <=> D-carnitinyl-CoA  (cytosol)
   Genes: caiD [LF82_0260]

4. Crotonobetainyl-CoA: carnitine CoA transferase, EC 2.8.3.21
   L-Carnitine + Crotonobetainyl-CoA <=> L-Carnitinyl-CoA + Crotonobetaine  (cytosol)
   Genes: caiB [LF82_0258]

5. Carnityl-CoA dehydratse, EC 4.2.1.149
   L-Carnitinyl-CoA <=> Crotonobetainyl-CoA + H2O  (cytosol)
   Genes: caiD [LF82_0260]

6. Crotonobetaine-CoA Ligase
   ATP + CoA + Crotonobetaine => ADP + Crotonobetainyl-CoA + Phosphate  (cytosol)
   Genes: caiC [LF82_0259]

7. Carnitine-CoA Ligase
   ATP + CoA + L-Carnitine => ADP + L-Carnitinyl-CoA + Phosphate  (cytosol)
   Genes: caiC [LF82_0259]

8. D-Carnitine-CoA Ligase
   ATP + CoA + D-Carnitine => ADP + D-carnitinyl-CoA + Phosphate  (cytosol)
   Genes: caiC [LF82_0259]

9. Cytochrome oxidase bd (ubiquinol-8: 2 protons) (periplasm)
   2 H+ [cytosol] + 0.5 O2 [cytosol] + Ubiquinol-8 [cytosol] => H2O [cytosol] + 2 H+ [periplasm] + Ubiquinone-8 [cytosol]
   Genes: (appC [LF82_0102] and appB [LF82_0101]) or (cydA [LF82_0400] and cydB [LF82_0401])

10. Cytochrome oxidase bo3 (ubiquinol-8: 4 protons) (periplasm)
   4 H+ [cytosol] + 0.5 O2 [cytosol] + Ubiquinol-8 [cytosol] => H2O [cytosol] + 4 H+ [periplasm] + Ubiquinone-8 [cytosol]
   Genes: cyoD [LF82_0407] and cyoC [LF82_0406] and cyoB [LF82_0405] and cyoA [LF82_0404]

11. Formate dehydrogenase (quinone-8) (periplasm)
   Formate [periplasm] + 2 H+ [cytosol] + Ubiquinone-8 [cytosol] => CO2 [periplasm] + H+ [periplasm] + Ubiquinol-8 [cytosol]
   Genes: (fdoI [LF82_0635] and fdoH [LF82_0634] and fdnG [LF82_0630]) or (fdnG [LF82_0630] and fdnH [LF82_0631] and fdnI [LF82_0632])

12. Glycerol-3-phosphate dehydrogenase (ubiquinone-8)
   Glycerol 3-phosphate + Ubiquinone-8 => Dihydroxyacetone phosphate + Ubiquinol-8  (cytosol)
   Genes: (glpA [LF82_0863] and glpB [LF82_0864] and glpC [LF82_0865]) or glpD [LF82_0866]

13. Hydrogenase (ubiquinone-8: 2 protons) (periplasm)
   Hydrogen [cytosol] + 2 H+ [cytosol] + Ubiquinone-8 [cytosol] => 2 H+ [periplasm] + Ubiquinol-8 [cytosol]
   Genes: (hyaA [LF82_1049] and hyaB [LF82_1050] and hyac [LF82_1051]) or (hybC [LF82_1057] and hybB [LF82_1056] and hybA [LF82_1055] and hybO [LF82_1062]) or (hycG [LF82_1069] and hycF [LF82_1068] and hycE [LF82_1067] and hycD [LF82_1066] and hycC [LF82_1065] and hycB [LF82_1064])

14. L-Lactate dehydrogenase (ubiquinone), EC 1.1.2.3
   L-Lactate + Ubiquinone-8 => Pyruvate + Ubiquinol-8  (cytosol)
   Genes: lldD [LF82_1207] or (ykgE [LF82_3514] and ykgF [LF82_3515] and ykgG [LF82_3516])

15. Pyruvate oxidase
   H2O + Pyruvate + Ubiquinone-8 => Acetate + CO2 + Ubiquinol-8  (cytosol)
   Genes: poxB [LF82_1694]

16. D-lactate dehydrogenase
   D-Lactate + Ubiquinone-8 => Pyruvate + Ubiquinol-8  (cytosol)
   Genes: dld [LF82_0496]

17. NADH dehydrogenase (ubiquinone-8 & 3 protons) (periplasm), EC 1.6.5.3
   4 H+ [cytosol] + NADH [cytosol] + Ubiquinone-8 [cytosol] => 3 H+ [periplasm] + NAD+ [cytosol] + Ubiquinol-8 [cytosol]
   Genes: nuoN [LF82_1551] and nuoM [LF82_1550] and nuoL [LF82_1549] and nuoK [LF82_1548] and nuoJ [LF82_1547] and nuoI [LF82_1546] and nuoH [LF82_1545] and nuoG [LF82_1544] and nuoF [LF82_1543] and nuoE [LF82_1542] and nuoC [LF82_1541] and nuoB [LF82_1540] and nuoA [LF82_1539]

18. NADH dehydrogenase (ubiquinone-8 )
   H+ + NADH + Ubiquinone-8 => NAD+ + Ubiquinol-8  (cytosol)
   Genes: ndh [LF82_1473]

19. NADPH Quinone Reductase (Ubiquinone-8)
   H+ + NADPH + Ubiquinone-8 => NADP+ + Ubiquinol-8  (cytosol)
   Genes: mdaB [LF82_1283]

20. NAD transhydrogenase, EC 1.6.1.3, 1.6.1.2, 1.6.1.1
   NAD+ + NADPH => NADH + NADP+  (cytosol)
   Genes: sthA [LF82_2193] or (pntB [LF82_1680] and pntA [LF82_1679])

21. Nitrate reductase (Ubiquinol-8) (periplasm)
   2 H+ [cytosol] + Nitrate [cytosol] + Ubiquinol-8 [cytosol] => H2O [cytosol] + 2 H+ [periplasm] + Nitrite [cytosol] + Ubiquinone-8 [cytosol]
   Genes: (narV [LF82_1468] and narW [LF82_1469] and narH [LF82_1460] and narG [LF82_1459]) or (narG [LF82_1459] and narH [LF82_1460] and narJ [LF82_1462] and nari [LF82_1461])

22. Nitrite Reductase (NADH), EC 1.7.1.4, 1.7.1.15
   5 H+ + 3 NADH + Nitrite => 2 H2O + 3 NAD+ + Ammonium  (cytosol)
   Genes: nirB [LF82_1495] and nirD [LF82_1497]

23. Glucose dehydrogenase (ubiquinone-8 as acceptor) (periplasm)
   D-Glucose [periplasm] + H2O [periplasm] + Ubiquinone-8 [cytosol] => D-Gluconate [periplasm] + H+ [periplasm] + Ubiquinol-8 [cytosol]
   Genes: gcd [LF82_0815] or yliI [LF82_3531]

24. Polyphosphate kinase
   ATP + Diphosphate <=> ADP + Inorganic triphosphate  (cytosol)
   Genes: ppk [LF82_1707]

25. Polyphosphate kinase
   ATP + Phosphate <=> ADP + Diphosphate  (cytosol)
   Genes: ppk [LF82_1707]

26. Quinol monooxygenase (Ubiquinol-8)
   2 O2 + Ubiquinol-8 => 2 H+ + 2 Superoxide anion + Ubiquinone-8  (cytosol)
   Genes: ygiN [LF82_3218]

27. Succinate dehydrogenase (irreversible)
   Ubiquinone-8 + Succinate => Fumarate + Ubiquinol-8  (cytosol)
   Genes: sdhC [LF82_2099] and sdhD [LF82_2100] and sdhA [LF82_2097] and sdhB [LF82_2098]

28. NAD(P) transhydrogenase (periplasm), EC 1.6.1.1
   2 H+ [periplasm] + NADH [cytosol] + NADP+ [cytosol] => 2 H+ [cytosol] + NAD+ [cytosol] + NADPH [cytosol]
   Genes: pntB [LF82_1680] and pntA [LF82_1679]

29. Thioredoxin reductase (NADPH), EC 1.8.1.9, 1.6.4.5
   H+ + NADPH + Oxidized thioredoxin => NADP+ + Reduced thioredoxin  (cytosol)
   Genes: (trxA [LF82_2322] and trxB [LF82_2323]) or (trxB [LF82_2323] and trxC [LF82_2324])

30. Cytochrome oxidase bd (menaquinol-8: 2 protons) (periplasm)
   2 H+ [cytosol] + Menaquinol 8 [cytosol] + 0.5 O2 [cytosol] => H2O [cytosol] + 2 H+ [periplasm] + Menaquinone 8 [cytosol]
   Genes: appC [LF82_0102] and appB [LF82_0101]

31. Formate Dehydrogenase (menaquinone-8) (periplasm)
   Formate [periplasm] + 2 H+ [cytosol] + Menaquinone 8 [cytosol] => CO2 [periplasm] + H+ [periplasm] + Menaquinol 8 [cytosol]
   Genes: (fdnG [LF82_0630] and fdnH [LF82_0631] and fdnI [LF82_0632]) or (fdoI [LF82_0635] and fdoH [LF82_0634] and fdnG [LF82_0630])

32. Dimethyl sulfoxide reductase (Menaquinol 8) (periplasm)
   Dimethyl sulfoxide [periplasm] + Menaquinol 8 [cytosol] => Dimethyl sulfide [periplasm] + H2O [periplasm] + Menaquinone 8 [cytosol]
   Genes: torZ [LF82_2291] and torY [LF82_2290]

33. Glycerol-3-phosphate dehydrogenase (menaquinone-8)
   Glycerol 3-phosphate + Menaquinone 8 => Dihydroxyacetone phosphate + Menaquinol 8  (cytosol)
   Genes: glpA [LF82_0863] and glpB [LF82_0864] and glpC [LF82_0865]

34. Nitrate reductase (Menaquinol-8) (periplasm)
   2 H+ [cytosol] + Menaquinol 8 [cytosol] + Nitrate [cytosol] => H2O [cytosol] + 2 H+ [periplasm] + Menaquinone 8 [cytosol] + Nitrite [cytosol]
   Genes: (narV [LF82_1468] and narW [LF82_1469] and narH [LF82_1460] and narG [LF82_1459]) or (narG [LF82_1459] and narH [LF82_1460] and narJ [LF82_1462] and nari [LF82_1461])

35. Hydrogenase (menaquinone8: 2 protons) (periplasm)
   Hydrogen [cytosol] + 2 H+ [cytosol] + Menaquinone 8 [cytosol] => 2 H+ [periplasm] + Menaquinol 8 [cytosol]
   Genes: (hyaA [LF82_1049] and hyaB [LF82_1050] and hyac [LF82_1051]) or (hybC [LF82_1057] and hybB [LF82_1056] and hybA [LF82_1055] and hybO [LF82_1062])

36. Quinol monooxygenase (menaquinol 8)
   Menaquinol 8 + 2 O2 => 2 H+ + Menaquinone 8 + 2 Superoxide anion  (cytosol)
   Genes: ygiN [LF82_3218]

37. L-Lactate dehydrogenase (menaquinone), EC 1.1.2.3
   L-Lactate + Menaquinone 8 => Menaquinol 8 + Pyruvate  (cytosol)
   Genes: lldD [LF82_1207] or (ykgE [LF82_3514] and ykgF [LF82_3515] and ykgG [LF82_3516])

38. Trimethylamine N-oxide reductase (menaquinol 8) (periplasm)
   H+ [periplasm] + Menaquinol 8 [cytosol] + Trimethylamine N-oxide [periplasm] => H2O [periplasm] + Menaquinone 8 [cytosol] + Trimethylamine [periplasm]
   Genes: (torC [LF82_2285] and torA [LF82_2284]) or (torZ [LF82_2291] and torY [LF82_2290])

39. NADH dehydrogenase (menaquinone-8 & 0 protons)
   H+ + Menaquinone 8 + NADH => Menaquinol 8 + NAD+  (cytosol)
   Genes: ndh [LF82_1473]

40. NADH dehydrogenase (menaquinone-8 & 3 protons) (periplasm), EC 1.6.5.3
   4 H+ [cytosol] + Menaquinone 8 [cytosol] + NADH [cytosol] => 3 H+ [periplasm] + Menaquinol 8 [cytosol] + NAD+ [cytosol]
   Genes: nuoN [LF82_1551] and nuoM [LF82_1550] and nuoL [LF82_1549] and nuoK [LF82_1548] and nuoJ [LF82_1547] and nuoI [LF82_1546] and nuoH [LF82_1545] and nuoG [LF82_1544] and nuoF [LF82_1543] and nuoE [LF82_1542] and nuoC [LF82_1541] and nuoB [LF82_1540] and nuoA [LF82_1539]

41. NADPH Quinone Reductase (Menaquinone-8)
   H+ + Menaquinone 8 + NADPH => Menaquinol 8 + NADP+  (cytosol)
   Genes: mdaB [LF82_1283]

42. Dimethyl sulfoxide reductase (Demethylmenaquinol 8) (periplasm)
   2-Demethylmenaquinol 8 [cytosol] + Dimethyl sulfoxide [periplasm] => 2-Demethylmenaquinone 8 [cytosol] + Dimethyl sulfide [periplasm] + H2O [periplasm]
   Genes: torZ [LF82_2291] and torY [LF82_2290]

43. Glycerol-3-phosphate dehydrogenase (demethylmenaquinone-8), EC 1.1.99.5
   2-Demethylmenaquinone 8 + Glycerol 3-phosphate => 2-Demethylmenaquinol 8 + Dihydroxyacetone phosphate  (cytosol)
   Genes: glpA [LF82_0863] and glpB [LF82_0864] and glpC [LF82_0865]

44. Trimethylamine N-oxide reductase (demethylmenaquinol 8) (periplasm)
   2-Demethylmenaquinol 8 [cytosol] + H+ [periplasm] + Trimethylamine N-oxide [periplasm] => 2-Demethylmenaquinone 8 [cytosol] + H2O [periplasm] + Trimethylamine [periplasm]
   Genes: (torC [LF82_2285] and torA [LF82_2284]) or (torZ [LF82_2291] and torY [LF82_2290])

45. Hydrogenase (Demethylmenaquinone-8: 2 protons) (periplasm), EC 1.18.99.1
   2-Demethylmenaquinone 8 [cytosol] + Hydrogen [cytosol] + 2 H+ [cytosol] => 2-Demethylmenaquinol 8 [cytosol] + 2 H+ [periplasm]
   Genes: (hyaA [LF82_1049] and hyaB [LF82_1050] and hyac [LF82_1051]) or (hybC [LF82_1057] and hybB [LF82_1056] and hybA [LF82_1055] and hybO [LF82_1062])

46. NADH dehydrogenase (demethylmenaquinone-8 & 3 protons) (periplasm), EC 1.6.5.3
   2-Demethylmenaquinone 8 [cytosol] + 4 H+ [cytosol] + NADH [cytosol] => 2-Demethylmenaquinol 8 [cytosol] + 3 H+ [periplasm] + NAD+ [cytosol]
   Genes: nuoN [LF82_1551] and nuoM [LF82_1550] and nuoL [LF82_1549] and nuoK [LF82_1548] and nuoJ [LF82_1547] and nuoI [LF82_1546] and nuoH [LF82_1545] and nuoG [LF82_1544] and nuoF [LF82_1543] and nuoE [LF82_1542] and nuoC [LF82_1541] and nuoB [LF82_1540] and nuoA [LF82_1539]

47. NADH dehydrogenase (demethylmenaquinone-8 & 0 protons)
   2-Demethylmenaquinone 8 + H+ + NADH => 2-Demethylmenaquinol 8 + NAD+  (cytosol)
   Genes: ndh [LF82_1473]

48. NADPH Quinone Reductase (2-Demethylmenaquinone-8)
   2-Demethylmenaquinone 8 + H+ + NADPH => 2-Demethylmenaquinol 8 + NADP+  (cytosol)
   Genes: mdaB [LF82_1283]

Genes: atpF, atpE, atpB, atpC, atpD, atpG, atpA, atpH, atpI, caiB, caiC, caiD, appC, appB, cydA, cydB, cyoD, cyoC, cyoB, cyoA, torZ, torY, fdoI, fdoH, fdnG, fdnH, fdnI, glpA, glpB, glpC, glpD, hyaA, hyaB, hyac, hybC, hybB, hybA, hybO, hycG, hycF, hycE, hycD, hycC, hycB, lldD, ykgE, ykgF, ykgG, dld, ndh, nuoN, nuoM, nuoL, nuoK, nuoJ, nuoI, nuoH, nuoG, nuoF, nuoE, nuoC, nuoB, nuoA, mdaB, sthA, pntB, pntA, narV, narW, narH, narG, narJ, nari, gcd, yliI, nirB, nirD, poxB, ppk, ygiN, sdhC, sdhD, sdhA, sdhB, torC, torA, trxA, trxB, trxC

Subsystem: Oxidative Phosphorylation